Left side:
- 12-hydroperoxy-(10E,14Z)-eicosadienoate [12-HPEDE(1−)]: CHEBI:194414; formula C20H35O4, charge -1; SMILES CCCCC/C=C\CC(/C=C/CCCCCCCCC(=O)[O-])OO
Right side:
- 14,15-epoxy-12-hydroxy-(10E)-eicosenoate [14(15)-epoxy-12-hydroxy-(10E)-icosenoate(1−)]: CHEBI:194409; formula C20H35O4, charge -1; SMILES CCCCCC1OC1CC(O)/C=C/CCCCCCCCC(=O)[O-]
Reaction SMILES (left to right): CCCCC/C=C\CC(/C=C/CCCCCCCCC(=O)[O-])OO>>CCCCCC1OC1CC(O)/C=C/CCCCCCCCC(=O)[O-]
Status: approved, chemically balanced.

Enzymes curated in Swiss-Prot (1 proteins, 1 organisms):
- Pyricularia oryzae (strain 70-15 / ATCC MYA-4617 / FGSC 8958) (Rice blast fungus) (Magnaporthe oryzae): MGG_10859, Bifunctional dioxygenase (DOX)-epoxy alcohol synthase (EAS) (G4N2X9; physiological direction left-to-right; experimental; PMID:25121983)

Literature: PMID:25121983

These participants make up RHEA:75703: 12-hydroperoxy-(10E,14Z)-eicosadienoate = 14,15-epoxy-12-hydroxy-(10E)-eicosenoate
